Pathway figure: Formation mechanisms of typical hazardous components (acrolein, benzene, and PAHs) in cooking oil fume
Paper: Formation Mechanisms, Molecular Pathways, Mitigation Strategies, and Indoor Safety Risk Analysis of Cooking Oil Fumes. Zhenkun Wang, et al. Foods. 2026 Jun;15(11). PMC13257045, F6

Caption: Formation mechanisms of typical hazardous components (acrolein, benzene, and PAHs) in cooking oil fume. Note: The figure systematically outlines the key reaction mechanisms by which representative polyunsaturated fatty acids in edible oils form low-molecular-weight aldehydes (acrolein), benzene derivatives (toluene, styrene), and PAHs under high-temperature conditions through reaction pathways such as thermal oxidation, β-scission, and molecular rearrangement
